MSL2
Organism: Homo sapiens
Modification: acetylation
Protein name: E3 ubiquitin-protein ligase MSL2

Substrates and sites (the sources may list a subunit or partner of the modifying enzyme):
1. H4C14: Lys17 [SIGNOR; PMID 16227571]